Organism: Homo sapiens
Modification: phosphorylation

Substrates and sites (the sources may list a subunit or partner of the modifying enzyme):
1. BCL2: Thr69 [HPRD, PhosphoSite, phosphoELM]; Ser70 [HPRD, PhosphoSite, phosphoELM]; Ser87 [HPRD, PhosphoSite, phosphoELM]
2. CCNB1: Ser126 [HPRD, PhosphoSite, phosphoELM]; Ser128 [HPRD, PhosphoSite, phosphoELM]
3. CDKN1A: Thr57 [HPRD, PhosphoSite, phosphoELM]; Ser130 [HPRD, PhosphoSite, phosphoELM]
4. CEBPB: Thr235 [HPRD, PhosphoSite, phosphoELM]
5. CEBPE: Thr74 [PhosphoSite, phosphoELM]
6. ESR1: Ser118 [HPRD, PhosphoSite, phosphoELM]; Thr311 [HPRD, PhosphoSite, phosphoELM]
7. ETS1: Thr82 [HPRD, PhosphoSite, phosphoELM]
8. FOS: Ser374 [HPRD, PhosphoSite, phosphoELM]
9. GRK2: Ser670 [HPRD, PhosphoSite, phosphoELM]
10. H3C3: Ser29 [HPRD, phosphoELM]
11. HSF1: Ser307 [HPRD, PhosphoSite, phosphoELM]
12. JUN: Ser63 [HPRD, PhosphoSite, REACH, SIGNOR, phosphoELM; PMID 12169099, 26035356]; Ser73 [HPRD, PhosphoSite, REACH, RLIMS-P, SIGNOR, phosphoELM; PMID 12169099, 20395206, 26035356]
13. LCK: Ser59 [HPRD, PhosphoSite, phosphoELM]
14. LIFR: Ser1044 [HPRD, PhosphoSite, phosphoELM]
15. [this protein]: Thr175 [HPRD, KEA, PhosphoSite, SIGNOR; PMID 11875070, 16484222, 16336213]; Tyr177 [HPRD, KEA, PhosphoSite, SIGNOR; PMID 11875070, 16484222, 16336213]; Ser192 [KEA, PhosphoSite; PMID 16336213]; Thr192 [KEA; PMID 11875070]; Tyr194 [KEA; PMID 11875070]; Ser331 [KEA, PhosphoSite; PMID 16336213]; Thr352 [KEA, PhosphoSite; PMID 16336213]; Ser362 [KEA, PhosphoSite; PMID 16336213]; Ser379 [KEA, PhosphoSite; PMID 16336213]; Thr381 [KEA, PhosphoSite; PMID 16336213]
16. MAPK6: Ser189 [HPRD, PhosphoSite, phosphoELM]
17. MAPKAPK2: Thr25 [HPRD, PhosphoSite, phosphoELM]; Thr222 [HPRD, PhosphoSite, phosphoELM]; Ser272 [HPRD, PhosphoSite, phosphoELM]; Thr334 [HPRD, PhosphoSite, phosphoELM]
18. MEF2C: Ser397 [HPRD, phosphoELM]
19. MYB: Ser653 [HPRD, PhosphoSite, phosphoELM]
20. MYLK: Ser16 [phosphoELM]
21. NFKBIA: Ser32 [PhosphoSite, REACH, Sparser; PMID 28467781]; Ser36 [PhosphoSite, REACH, RLIMS-P, Sparser; PMID 28467781]
22. NR3C1: Ser226 [HPRD, PhosphoSite, phosphoELM]
23. PLA2G4A: Ser505 [HPRD, PhosphoSite, phosphoELM]
24. PPARA: Ser12 [HPRD, PhosphoSite, phosphoELM]; Ser21 [HPRD, PhosphoSite, phosphoELM]
25. RCAN1: Ser167 [HPRD, PhosphoSite, phosphoELM]
26. RPS6KA1: Thr368 [HPRD, PhosphoSite, phosphoELM]; Ser372 [HPRD, PhosphoSite, phosphoELM]
27. RXRA: Thr82 [HPRD, PhosphoSite, phosphoELM]; Ser260 [HPRD, PhosphoSite, phosphoELM]
28. SNTA1: Ser193 [HPRD, PhosphoSite, phosphoELM]; Ser201 [HPRD, PhosphoSite, phosphoELM]
29. STMN1: Ser25 [HPRD, PhosphoSite, phosphoELM]; Ser38 [HPRD, PhosphoSite, phosphoELM]
30. STMN2: Ser62 [HPRD, PhosphoSite, phosphoELM]; Ser73 [HPRD, PhosphoSite, phosphoELM]
31. TCF3: Thr355 [HPRD, PhosphoSite, phosphoELM]
32. TP53: Thr55 [HPRD, PhosphoSite, phosphoELM]

Enzyme: MAPK15
Protein name: Mitogen-activated protein kinase 15